Reaction: GDP (MNXM1103285) + alpha-L-Fuc-(1->2)-beta-D-Gal-(1->3)-alpha-D-GalNAc-(1->3)-alpha-D-GalNAc-di-trans,octa-cis-undecaprenyl diphosphate (MNXM1368167) + H(+) (MNXM1) = GDP-beta-L-fucose (MNXM1364176) + beta-D-Gal-(1->3)-alpha-D-GalNAc-(1->3)-alpha-D-GalNAc-di-trans,octa-cis-undecaprenyl diphosphate (MNXM1368169)
Mass and charge balanced.

The same reaction in each source database:
- MetaCyc: GDP-beta-L-fucose + beta-D-Gal-(1->3)-alpha-D-GalNAc-(1->3)-alpha-D-GalNAc-PP-Und => alpha-L-Fuc-(1->2)-beta-D-Gal-(1->3)-alpha-D-GalNAc-(1->3)-alpha-D-GalNAc-PP-Und + GDP + H+
- Rhea: beta-D-Gal-(1->3)-alpha-D-GalNAc-(1->3)-alpha-D-GalNAc-di-trans,octa-cis-undecaprenyl diphosphate + GDP-beta-L-fucose = alpha-L-Fuc-(1->2)-beta-D-Gal-(1->3)-alpha-D-GalNAc-(1->3)-alpha-D-GalNAc-di-trans,octa-cis-undecaprenyl diphosphate + GDP + H(+)
- ModelSEED: GDP-beta-L-fucose + beta-D-Gal-(1->3)-alpha-D-GalNAc-(1->3)-alpha-D-GalNAc-diphospho-ditrans,octacis-undecaprenol = GDP + alpha-L-Fuc-(1->2)-beta-D-Gal-(1->3)-alpha-D-GalNAc-(1->3)-alpha-D-GalNAc-diphospho-ditrans,octacis-undecaprenol

Names: GDP-Fuc:beta-D-Gal-1,3-alpha-D-GalNAc-1,3-alpha-GalNAc-diphosphoundecaprenol alpha-1,2-fucosyltransferase
EC numbers: 2.4.1.308 (GDP-Fuc:beta-D-Gal-1,3-alpha-D-GalNAc-1,3-alpha-GalNAc-diphosphoundecaprenol alpha-1,2-fucosyltransferase)
Source identifiers: MetaCyc RXN-14562, Rhea 36771, ModelSEED rxn40627
MetaNetX MNXR196365
